Polysorbate 20 (NF)
KEGG drug D05565
Also called: Polysorbate (INN); Tween 20 (TN)

Properties:
* Formula: C18H34O6(C2H4O)w(C2H4O)z(C2H4O)y(C2H4O)x

Efficacy:
* Pharmaceutic aid (surfactant)

Comment:
* w+x+y+z=20
* C52H114O26 (approximate)
* Same as: C11624

Cross-references:
* CAS: 9005-64-5
* PubChem: 47207229
* ChEBI: 53424
* NIKKAJI: J209.268I
